A biosynthetic gene cluster
Organism: Aspergillus flavus (NCBI taxon 5059)
Biosynthetic class: NRPS, Type I; other ('Alkaloid')
Locus: CP044618.1, positions 3332056-3347301
Annotation: completeness unknown, quality questionable.

Genes, in cluster order
- dtpC (F9C07_2283792, QRD90551.1; 532 aa, + strand): cytochrome P450. predicted role: biosynthetic, additional; domains p450
- dtpB (F9C07_1580830, QRD90552.1; 353 aa, + strand): dtpB
- dtpA (F9C07_2283794, QRD90553.1; 2621 aa, + strand): non-ribosomal peptide synthetase module. predicted role: biosynthetic; domain order AMP-binding - PCP - Condensation_DCL - AMP-binding - PCP - Condensation_DCL

References: PMID 24677498, doi:10.1002/cbic.201300751

This cluster makes (-)-ditryptophenaline (MIBiG BGC0002157).

Compounds
- (-)-ditryptophenaline: SMILES CN1[C@H](C(=O)N2[C@H](C1=O)C[C@@]3([C@H]2NC4=CC=CC=C43)[C@@]56C[C@H]7C(=O)N([C@H](C(=O)N7[C@@H]5NC8=CC=CC=C68)CC9=CC=CC=C9)C)CC1=CC=CC=C1; database ids npatlas:NPA009630, pubchem:11445389